Ortholog: prodigiosin/undecylprodigiosin synthetase
KEGG ortholog K21787
Symbol: pigC, redH

Reactions catalysed:
- 4-Methoxy-2,2'-bipyrrole-5-carbaldehyde + 2-Methyl-3-n-amyl-pyrrole + ATP <=> Prodigiosin + ADP + Orthophosphate (R11662)
- 4-Methoxy-2,2'-bipyrrole-5-carbaldehyde + 2-Undecylpyrrole + ATP <=> Undecylprodigiosin + ADP + Orthophosphate (R11673)

Pathways:
- Prodigiosin biosynthesis (map00333)
- Metabolic pathways (map01100)
- Biosynthesis of secondary metabolites (map01110)

Modules:
- Prodigiosin biosynthesis, L-proline => prodigiosin (M00837)
- Undecylprodigiosin biosynthesis, L-proline => undecylprodigiosin (M00838)

Cross-references:
- COG: COG0574

References:
- Williamson NR et al. Biosynthesis of the red antibiotic, prodigiosin, in Serratia: identification of a novel 2-methyl-3-n-amyl-pyrrole (MAP) assembly pathway, definition of the terminal condensing enzyme, and implications for undecylprodigiosin biosynthesis in Streptomyces. Mol Microbiol 56:971-89 (2005) doi:10.1111/j.1365-2958.2005.04602.x
- Harris AK et al. The Serratia gene cluster encoding biosynthesis of the red antibiotic, prodigiosin, shows species- and strain-dependent genome context variation. Microbiology 150:3547-60 (2004) doi:10.1099/mic.0.27222-0
